Left side:
- 3-oxo-(23Z,26Z,29Z,32Z,35Z)-octatriacontapentaenoyl-CoA [(23Z,26Z,29Z,32Z,35Z)-3-oxooctatriacontapentaenoyl-CoA(4−)]: CHEBI:74263; formula C59H94N7O18P3S, charge -4; SMILES CC/C=C\C/C=C\C/C=C\C/C=C\C/C=C\CCCCCCCCCCCCCCCCCCCC(=O)CC(=O)SCCNC(=O)CCNC(=O)[C@H](O)C(C)(C)COP(=O)([O-])OP(=O)([O-])OC[C@H]1O[C@@H](n2cnc3c(N)ncnc32)[C@H](O)[C@@H]1OP(=O)([O-])[O-]
- NADPH [NADPH(4−)]: CHEBI:57783; formula C21H26N7O17P3, charge -4; SMILES NC(=O)C1=CN([C@@H]2O[C@H](COP(=O)([O-])OP(=O)([O-])OC[C@H]3O[C@@H](n4cnc5c(N)ncnc54)[C@H](OP(=O)([O-])[O-])[C@@H]3O)[C@@H](O)[C@H]2O)C=CC1
- H(+) [hydron]: CHEBI:15378; formula H, charge 1; SMILES [H+]
Right side:
- (3R)-hydroxy-(23Z,26Z,29Z,32Z,35Z)-octatriacontapentaenoyl-CoA [(3R,23Z,26Z,29Z,32Z,35Z)-3-hydroxyoctatriacontapentaenoyl-CoA(4−)]: CHEBI:76481; formula C59H96N7O18P3S, charge -4; SMILES CC/C=C\C/C=C\C/C=C\C/C=C\C/C=C\CCCCCCCCCCCCCCCCCCC[C@@H](O)CC(=O)SCCNC(=O)CCNC(=O)[C@H](O)C(C)(C)COP(=O)([O-])OP(=O)([O-])OC[C@H]1O[C@@H](n2cnc3c(N)ncnc32)[C@H](O)[C@@H]1OP(=O)([O-])[O-]
- NADP(+) [NADP(3−)]: CHEBI:58349; formula C21H25N7O17P3, charge -3; SMILES NC(=O)c1ccc[n+]([C@@H]2O[C@H](COP(=O)([O-])OP(=O)([O-])OC[C@H]3O[C@@H](n4cnc5c(N)ncnc54)[C@H](OP(=O)([O-])[O-])[C@@H]3O)[C@@H](O)[C@H]2O)c1
Reaction SMILES (left to right): CC/C=C\C/C=C\C/C=C\C/C=C\C/C=C\CCCCCCCCCCCCCCCCCCCC(=O)CC(=O)SCCNC(=O)CCNC(=O)[C@H](O)C(C)(C)COP(=O)([O-])OP(=O)([O-])OC[C@H]1O[C@@H](N2C=NC3=C2N=CN=C3N)[C@H](O)[C@@H]1OP(=O)([O-])[O-].NC(=O)C1=CN([C@@H]2O[C@H](COP(=O)([O-])OP(=O)([O-])OC[C@H]3O[C@@H](N4C=NC5=C4N=CN=C5N)[C@H](OP(=O)([O-])[O-])[C@@H]3O)[C@@H](O)[C@H]2O)C=CC1.[H+]>>CC/C=C\C/C=C\C/C=C\C/C=C\C/C=C\CCCCCCCCCCCCCCCCCCC[C@@H](O)CC(=O)SCCNC(=O)CCNC(=O)[C@H](O)C(C)(C)COP(=O)([O-])OP(=O)([O-])OC[C@H]1O[C@@H](N2C=NC3=C2N=CN=C3N)[C@H](O)[C@@H]1OP(=O)([O-])[O-].NC(=O)C1=CC=C[N+]([C@@H]2O[C@H](COP(=O)([O-])OP(=O)([O-])OC[C@H]3O[C@@H](N4C=NC5=C4N=CN=C5N)[C@H](OP(=O)([O-])[O-])[C@@H]3O)[C@@H](O)[C@H]2O)=C1
Status: approved, chemically balanced.

Literature: PMID:12482854

These participants make up RHEA:39555: 3-oxo-(23Z,26Z,29Z,32Z,35Z)-octatriacontapentaenoyl-CoA + NADPH + H(+) = (3R)-hydroxy-(23Z,26Z,29Z,32Z,35Z)-octatriacontapentaenoyl-CoA + NADP(+)
Gene Ontology function: GO:0018454 acetoacetyl-CoA reductase activity
Specific form of: a very-long-chain (3R)-3-hydroxyacyl-CoA + NADP(+) = a very-long-chain 3-oxoacyl-CoA + NADPH + H(+) (RHEA:48680)
